MNXR168106: reaction in the MetaNetX namespace

Reaction: NADH + H(+) + 7-oxolithocholate = ursodeoxycholate + NAD(+)
Mass and charge balanced.

The same reaction in each source database:
- Rhea 42028: ursodeoxycholate + NAD(+) = 7-oxolithocholate + NADH + H(+)
